AP30663
Type: synthetic organic

Targets:
- KCa2.1 [KCNN1] (channel blocker; pIC50 6.0; human; PMID 32477117, 38092897)
- KCa2.2 [KCNN2] (channel blocker; pIC50 5.6; human; PMID 32477117, 38092897)
- KCa2.2 [KCNN2] (inhibitor; pIC50 5.6; human; PMID 38092897)
- KCa2.3 [KCNN3] (channel blocker; pIC50 6.0; human; PMID 32477117, 38092897)